# CACNA1I gain of function mutation
KEGG variant 8911v1, Homo sapiens
Type: Gain of function
Gene: CACNA1I  voltage-dependent T-type calcium channel subunit alpha-1I isoform a

[Variations]
  mutations; OmimVar: 608230

[Networks]
  Calcium signaling (nt06528)

[Diseases]
  Neurodevelopmental disorder with speech impairment and with or without seizures (H02858)

[References]
  El Ghaleb Y et al. CACNA1I gain-of-function mutations differentially affect channel gating and cause neurodevelopmental disorders. Brain 144:2092-2106 (2021) doi:10.1093/brain/awab101
